Reaction: acetyl-CoA:D-glucosamine-1-phosphate N-acetyltransferase
KEGG reaction R05332

## Equation
Acetyl-CoA + alpha-D-Glucosamine 1-phosphate <=> CoA + N-Acetyl-alpha-D-glucosamine 1-phosphate

## Compounds
CoA (C00010, C21H36N7O16P3S)
Acetyl-CoA (C00024, C23H38N7O17P3S)
N-Acetyl-alpha-D-glucosamine 1-phosphate (C04501, C8H16NO9P)
alpha-D-Glucosamine 1-phosphate (C06156, C6H14NO8P)

## Substrate-product pairs
CoA / Acetyl-CoA (RC00004)
N-Acetyl-alpha-D-glucosamine 1-phosphate / alpha-D-Glucosamine 1-phosphate (RC00166)

## Pathways
Amino sugar and nucleotide sugar metabolism (map00520)
Metabolic pathways (map01100)
Biosynthesis of nucleotide sugars (map01250)

## Modules
UDP-GlcNAc biosynthesis, prokaryotes, Fru-6P => UDP-GlcNAc (M00909)
UDP-MurNAc biosynthesis, Fru-6P => UDP-MurNAc (M00995)

## Enzymes
glucosamine-1-phosphate N-acetyltransferase (EC 2.3.1.157)

## Orthologs
bifunctional UDP-N-acetylglucosamine pyrophosphorylase / glucosamine-1-phosphate N-acetyltransferase (glmU, K04042): E. coli glmU
UDP-N-acetylglucosamine diphosphorylase / glucose-1-phosphate thymidylyltransferase / UDP-N-acetylgalactosamine diphosphorylase / glucosamine-1-phosphate N-acetyltransferase / galactosamine-1-phosphate N-acetyltransferase (K23144)
glucosamine-1-phosphate N-acetyltransferase (glmU, K28192)

## Cross-references
RHEA: 13728
